RHEA:20329: [low-density-lipoprotein receptor] kinase

Enzyme classification: EC 2.7.11.29, [low-density-lipoprotein receptor] kinase
Equation: L-seryl-[low-density-lipoprotein receptor] + ATP = O-phospho-L-seryl-[low-density-lipoprotein receptor] + ADP + H(+)
Left side:
- L-seryl-[low-density-lipoprotein receptor]: GENERIC:15831; reactive part L-serine residue (CHEBI:29999)
- ATP [ATP(4−)]: CHEBI:30616; formula C10H12N5O13P3, charge -4; SMILES Nc1ncnc2c1ncn2[C@@H]1O[C@H](COP(=O)([O-])OP(=O)([O-])OP(=O)([O-])[O-])[C@@H](O)[C@H]1O
Right side:
- O-phospho-L-seryl-[low-density-lipoprotein receptor]: GENERIC:15832; reactive part O-phospho-L-serine residue (CHEBI:83421)
- ADP [ADP(3−)]: CHEBI:456216; formula C10H12N5O10P2, charge -3; SMILES Nc1ncnc2c1ncn2[C@@H]1O[C@H](COP(=O)([O-])OP(=O)([O-])[O-])[C@@H](O)[C@H]1O
- H(+) [hydron]: CHEBI:15378; formula H, charge 1; SMILES [H+]
Reaction SMILES (left to right): *N[C@@H](CO)C(*)=O.NC1=NC=NC2=C1N=CN2[C@@H]1O[C@H](COP(=O)([O-])OP(=O)([O-])OP(=O)([O-])[O-])[C@@H](O)[C@H]1O>>*N[C@@H](COP(=O)([O-])[O-])C(*)=O.NC1=NC=NC2=C1N=CN2[C@@H]1O[C@H](COP(=O)([O-])OP(=O)([O-])[O-])[C@@H](O)[C@H]1O.[H+]
Status: approved, chemically balanced.
Cross-references: MetaCyc 2.7.11.29-RXN; KEGG R04403

Literature: PMID:3100530, PMID:11158305, PMID:3597414
